# solanesyl diphosphate transporter (3-hydroxy-3-methylglutaryl-CoA transporter, ?, UniProt Z0Z000)

Organism: Arabidopsis thaliana

## Transport
Solanesyl-PP: Endoplasmic Reticulum => Cytosol; transporter in Endoplasmic Reticulum

## Function
3-hydroxy-3-methylglutaryl-CoA transporter is a predicted transporter localized to the mitochondria inner membrane that is theorized to import 3-hydroxy-3-methylglutaryl-CoA into the mitochondrial matrix from the cytosol.